BP 897
Homo sapiens, Comparative Toxicogenomics Database, MeSH C120565

BP 897 binds to protein:
- DRD3 (PMID 12930150)

Interactions in context:
- BP 897 binds to and results in increased activity of DRD3 protein (PMID 10432116)
- BP 897 inhibits the reaction [iodosulpride binds to DRD3 protein] (PMID 10432116)
